Role of FDX5 in specific pathways in Chlamydomonasunder S-deprived conditions
Ferredoxin5 Deletion Affects Metabolism of Algae during the Different Phases of Sulfur Deprivation. Venkataramanan Subramanian, et al. Plant Physiol. 2019 Oct;181(2):426-441. PMC6776842, Figure 6

Schematic representation of the role of FDX5 in specific pathways in Chlamydomonasunder S-deprived conditions. Metabolic pathways functioning in the different organelles (chloroplast and mitochondria) in Chlamydomonas are presented (). Numbers represent the three specific pathways where physiological effects of FDX5 deletion has been demonstrated experimentally: 1, PsbA-involving photosynthetic electron transfer pathway; 2, starch synthesis pathway; 3, acetate utilization pathway. CBB, Calvin–Benson–Bassham; G3P, glyceraldehyde 3-phosphate; OAA, oxaloacetate.

Automatic matches of the figure's words to Homo sapiens gene names (unchecked): WDTC1
